Arsenic (part 23 of 41)
Homo sapiens, Comparative Toxicogenomics Database, MeSH D001151

- [sodium arsenite results in increased abundance of Arsenic] which results in increased expression of NDUFS3 mRNA (PMID 39836092)
- [sodium arsenite results in increased abundance of Arsenic] which results in decreased expression of NDUFS6 mRNA (PMID 39836092)
- [arsenic trichloride results in increased abundance of Arsenic] which results in decreased expression of NDUFV1 mRNA (PMID 35809665)
- [sodium arsenite results in increased abundance of Arsenic] which results in increased expression of NDUFV3 mRNA (PMID 39836092)
- [[sodium arsenite results in increased abundance of Arsenic] co-treated with [manganese chloride results in increased abundance of Manganese]] results in increased expression of NECAP1 mRNA (PMID 39836092)
- [[sodium arsenite results in increased abundance of Arsenic] co-treated with [manganese chloride results in increased abundance of Manganese]] results in increased expression of NECTIN3 mRNA (PMID 39836092)
- [[sodium arsenite results in increased abundance of Arsenic] co-treated with [manganese chloride results in increased abundance of Manganese]] results in increased expression of NEDD4 mRNA (PMID 39836092)
- [sodium arsenite results in increased abundance of Arsenic] which results in increased expression of NEDD4 mRNA (PMID 39836092)
- [sodium arsenate results in increased abundance of Arsenic] which results in decreased expression of NEFM mRNA (PMID 32525701)
- [[sodium arsenite results in increased abundance of Arsenic] co-treated with [manganese chloride results in increased abundance of Manganese]] results in increased expression of NEK4 mRNA (PMID 39836092)
- [sodium arsenite results in increased abundance of Arsenic] which results in increased expression of NEK4 mRNA (PMID 39836092)
- [[sodium arsenite results in increased abundance of Arsenic] co-treated with [manganese chloride results in increased abundance of Manganese]] results in decreased expression of NEK6 mRNA (PMID 39836092)
- [sodium arsenite results in increased abundance of Arsenic] which results in decreased expression of NEK6 mRNA (PMID 39836092)
- [[sodium arsenite results in increased abundance of Arsenic] co-treated with [manganese chloride results in increased abundance of Manganese]] results in decreased expression of NEK9 mRNA (PMID 39836092)
- [[sodium arsenite results in increased abundance of Arsenic] co-treated with [manganese chloride results in increased abundance of Manganese]] results in decreased expression of NELFCD mRNA (PMID 39836092)
- [sodium arsenite results in increased abundance of Arsenic] which results in decreased expression of NELFCD mRNA (PMID 39836092)
- [sodium arsenite results in increased abundance of Arsenic] which results in increased expression of NEMP1 mRNA (PMID 39836092)
- [sodium arsenite results in increased abundance of Arsenic] which results in decreased expression of NEO1 mRNA (PMID 39836092)
- [[sodium arsenite results in increased abundance of Arsenic] co-treated with [manganese chloride results in increased abundance of Manganese]] results in decreased expression of NET1 mRNA (PMID 39836092)
- [sodium arsenite results in increased abundance of Arsenic] which results in decreased expression of NET1 mRNA (PMID 39836092)
- [[sodium arsenite results in increased abundance of Arsenic] co-treated with [manganese chloride results in increased abundance of Manganese]] results in decreased expression of NETO1 mRNA (PMID 39836092)
- [sodium arsenite results in increased abundance of Arsenic] which results in decreased expression of NETO1 mRNA (PMID 39836092)
- [[sodium arsenite results in increased abundance of Arsenic] co-treated with [manganese chloride results in increased abundance of Manganese]] results in decreased expression of NETO2 mRNA (PMID 39836092)
- [sodium arsenite results in increased abundance of Arsenic] which results in decreased expression of NETO2 mRNA (PMID 39836092)
- [sodium arsenate results in increased abundance of Arsenic] which results in increased expression of NEU1 mRNA (PMID 32525701)
- [[sodium arsenite results in increased abundance of Arsenic] co-treated with [manganese chloride results in increased abundance of Manganese]] results in increased expression of NEXN mRNA (PMID 39836092)
- [sodium arsenite results in increased abundance of Arsenic] which results in increased expression of NEXN mRNA (PMID 39836092)
- Acetylcysteine inhibits the reaction [Arsenic affects the localization of NFATC3 protein] (PMID 31822296)
- Arsenic inhibits the reaction [NFATC3 protein binds to RAG1 promoter] (PMID 31822296)
- [NFE2L1 protein alternative form co-treated with [sodium arsenite results in increased abundance of Arsenic]] results in increased expression of NFE2L2 mRNA (PMID 32188015)
- [NFE2L1 protein alternative form co-treated with [sodium arsenite results in increased abundance of Arsenic]] results in increased expression of NQO1 mRNA (PMID 32188015)
- NFE2L1 protein alternative form inhibits the reaction [[sodium arsenite results in increased abundance of Arsenic] which results in decreased expression of XPC mRNA] (PMID 32188015)
- NFE2L1 protein alternative form inhibits the reaction [[sodium arsenite results in increased abundance of Arsenic] which results in increased cleavage of PARP1 protein] (PMID 32188015)
- NFE2L1 protein alternative form promotes the reaction [[sodium arsenite results in increased abundance of Arsenic] which results in increased expression of NFE2L2 protein] (PMID 32188015)
- NFE2L1 protein alternative form results in decreased susceptibility to [sodium arsenite results in increased abundance of Arsenic] (PMID 32188015)
- [sodium arsenite results in increased abundance of Arsenic] which results in increased expression of and affects the localization of NFE2L1 protein alternative form (PMID 32188015)
- [2,2',4,4'-tetrabromodiphenyl ether co-treated with [sodium arsenite results in increased abundance of Arsenic]] results in decreased expression of NFE2L2 mRNA (PMID 39922519)
- [Arsenic co-treated with Arsenic] results in increased expression of NFE2L2 protein (PMID 36861143)
- [Arsenic results in increased abundance of Hydrogen Peroxide] which results in increased expression of and results in increased localization of NFE2L2 protein (PMID 14567983)
- [Arsenic results in increased abundance of Hydrogen Peroxide] which results in increased expression of NFE2L2 mRNA (PMID 14567983)
- [arsenic trichloride results in increased abundance of Arsenic] promotes the reaction [NFE2L2 protein binds to UBE2G2 promoter] (PMID 35625704)
- [Arsenic Trioxide results in increased abundance of Arsenic] which results in increased expression of and affects the localization of NFE2L2 protein (PMID 33434570)
- [Arsenic Trioxide results in increased abundance of Arsenic] which results in increased expression of NFE2L2 mRNA (PMID 33434570)
- [Arsenic Trioxide results in increased abundance of Arsenic] which results in increased expression of NFE2L2 protein (PMID 33434570)
- [Cacodylic Acid results in increased abundance of Arsenic] which results in increased expression of and affects the localization of NFE2L2 protein (PMID 33434570)
- [Cacodylic Acid results in increased abundance of Arsenic] which results in increased expression of NFE2L2 protein (PMID 33434570)
- ferulic acid inhibits the reaction [[sodium arsenite results in increased abundance of Arsenic] which results in decreased expression of NFE2L2 protein] (PMID 38881217)
- [Folic Acid co-treated with Arsenic] results in increased expression of NFE2L2 mRNA (PMID 35490796)
- NFE2L2 protein affects the reaction [Arsenic results in increased expression of NQO1 mRNA] (PMID 36720308)
- NFE2L2 protein affects the reaction [Arsenic results in increased expression of NQO1 protein] (PMID 36720308)
- NFE2L2 protein affects the reaction [Arsenic results in increased expression of UGT1A1 mRNA] (PMID 36720308)
- NFE2L2 protein affects the reaction [Arsenic results in increased expression of UGT1A1 protein] (PMID 36720308)
- NFE2L2 protein affects the reaction [Arsenic results in increased expression of UGT1A3 mRNA] (PMID 36720308)
- NFE2L2 protein affects the reaction [Arsenic results in increased expression of UGT1A6 mRNA] (PMID 36720308)
- [S-Adenosylmethionine co-treated with Arsenic] results in increased expression of NFE2L2 mRNA (PMID 35490796)
- [sodium arsenate results in increased abundance of Arsenic] which affects the localization of NFE2L2 protein (PMID 32525701)
- [sodium arsenate results in increased abundance of Arsenic] which results in increased expression of and affects the localization of NFE2L2 protein (PMID 33434570)
- [sodium arsenate results in increased abundance of Arsenic] which results in increased expression of NFE2L2 mRNA (PMID 33434570)
- [sodium arsenate results in increased abundance of Arsenic] which results in increased expression of NFE2L2 protein (PMID 33434570)
- [sodium arsenite results in increased abundance of Arsenic] which results in decreased expression of NFE2L2 protein (PMID 38881217)
- [sodium arsenite results in increased abundance of Arsenic] which results in increased expression of NFE2L2 mRNA (PMID 33434570)
- [sodium arsenite results in increased abundance of Arsenic] which results in increased expression of NFE2L2 protein (PMID 32188015, 33434570)
- [sodium arsenate results in increased abundance of Arsenic] which results in decreased expression of NFE2L3 mRNA (PMID 32525701)
- [sodium arsenite results in increased abundance of Arsenic] which results in increased expression of NFIA mRNA (PMID 39836092)
- [Arsenic co-treated with Iron] results in decreased expression of NFIB mRNA (PMID 31739468)
- [[sodium arsenite results in increased abundance of Arsenic] co-treated with [manganese chloride results in increased abundance of Manganese]] results in decreased expression of NFIB mRNA (PMID 39836092)
- [sodium arsenite results in increased abundance of Arsenic] which results in decreased expression of NFIB mRNA (PMID 39836092)
- [[sodium arsenite results in increased abundance of Arsenic] co-treated with [manganese chloride results in increased abundance of Manganese]] results in increased expression of NFKB2 mRNA (PMID 39836092)
- [sodium arsenite results in increased abundance of Arsenic] which results in increased expression of NFKB2 mRNA (PMID 39836092)
- [sodium arsenite results in increased abundance of Arsenic] which results in increased expression of NFKBIA mRNA (PMID 39836092)
- NFKBIE mRNA results in decreased susceptibility to Arsenic (PMID 17976673)
- [[sodium arsenite results in increased abundance of Arsenic] co-treated with [manganese chloride results in increased abundance of Manganese]] results in decreased expression of NFKBIZ mRNA (PMID 39836092)
- [sodium arsenite results in increased abundance of Arsenic] which results in decreased expression of NFKBIZ mRNA (PMID 39836092)
- [[sodium arsenite results in increased abundance of Arsenic] co-treated with [manganese chloride results in increased abundance of Manganese]] results in increased expression of NFRKB mRNA (PMID 39836092)
- [sodium arsenite results in increased abundance of Arsenic] which results in increased expression of NFX1 mRNA (PMID 39836092)
- [sodium arsenite results in increased abundance of Arsenic] which results in increased expression of NFYA mRNA (PMID 39836092)
- [[sodium arsenite results in increased abundance of Arsenic] co-treated with [manganese chloride results in increased abundance of Manganese]] results in decreased expression of NGEF mRNA (PMID 39836092)
- [sodium arsenite results in increased abundance of Arsenic] which results in decreased expression of NGEF mRNA (PMID 39836092)
- [[sodium arsenite results in increased abundance of Arsenic] co-treated with [manganese chloride results in increased abundance of Manganese]] results in increased expression of NHEJ1 mRNA (PMID 39836092)
- [sodium arsenite results in increased abundance of Arsenic] which results in increased expression of NHEJ1 mRNA (PMID 39836092)
- [[sodium arsenite results in increased abundance of Arsenic] co-treated with [manganese chloride results in increased abundance of Manganese]] results in increased expression of NHERF2 mRNA (PMID 39836092)
- [[sodium arsenite results in increased abundance of Arsenic] co-treated with [manganese chloride results in increased abundance of Manganese]] results in decreased expression of NHLRC3 mRNA (PMID 39836092)
- [[sodium arsenite results in increased abundance of Arsenic] co-treated with [manganese chloride results in increased abundance of Manganese]] results in decreased expression of NHSL2 mRNA (PMID 39836092)
- [sodium arsenite results in increased abundance of Arsenic] which results in decreased expression of NHSL2 mRNA (PMID 39836092)
- [sodium arsenite results in increased abundance of Arsenic] which results in decreased expression of NHSL3 mRNA (PMID 39836092)
- [[sodium arsenite results in increased abundance of Arsenic] co-treated with [manganese chloride results in increased abundance of Manganese]] results in decreased expression of NIBAN1 mRNA (PMID 39836092)
- [sodium arsenite results in increased abundance of Arsenic] which results in decreased expression of NIBAN1 mRNA (PMID 39836092)
- [[sodium arsenite results in increased abundance of Arsenic] co-treated with [manganese chloride results in increased abundance of Manganese]] results in decreased expression of NID1 mRNA (PMID 39836092)
- [[sodium arsenite results in increased abundance of Arsenic] co-treated with [manganese chloride results in increased abundance of Manganese]] results in increased expression of NIFK mRNA (PMID 39836092)
- [sodium arsenite results in increased abundance of Arsenic] which results in increased expression of NIFK mRNA (PMID 39836092)
- [[sodium arsenite results in increased abundance of Arsenic] co-treated with [manganese chloride results in increased abundance of Manganese]] results in increased expression of NIP7 mRNA (PMID 39836092)
- [sodium arsenite results in increased abundance of Arsenic] which results in increased expression of NIP7 mRNA (PMID 39836092)
- [sodium arsenite results in increased abundance of Arsenic] which results in increased expression of NIPAL1 mRNA (PMID 39836092)
- [sodium arsenite results in increased abundance of Arsenic] which results in decreased expression of NIPSNAP1 mRNA (PMID 39836092)
- [[sodium arsenite results in increased abundance of Arsenic] co-treated with [manganese chloride results in increased abundance of Manganese]] results in decreased expression of NIPSNAP2 mRNA (PMID 39836092)
- [sodium arsenite results in increased abundance of Arsenic] which results in decreased expression of NIPSNAP2 mRNA (PMID 39836092)
- [sodium arsenite results in increased abundance of Arsenic] which results in decreased expression of NIT1 mRNA (PMID 39836092)
- [[sodium arsenite results in increased abundance of Arsenic] co-treated with [manganese chloride results in increased abundance of Manganese]] results in increased expression of NKAIN1 mRNA (PMID 39836092)
- [sodium arsenite results in increased abundance of Arsenic] which results in increased expression of NKAIN1 mRNA (PMID 39836092)
- [[sodium arsenite results in increased abundance of Arsenic] co-treated with [manganese chloride results in increased abundance of Manganese]] results in increased expression of NKD2 mRNA (PMID 39836092)
- [sodium arsenite results in increased abundance of Arsenic] which results in increased expression of NKD2 mRNA (PMID 39836092)
- [sodium arsenite results in increased abundance of Arsenic] which results in increased expression of NKIRAS1 mRNA (PMID 39836092)
- [sodium arsenite results in increased abundance of Arsenic] which results in increased expression of NKIRAS2 mRNA (PMID 39836092)
- [[sodium arsenite results in increased abundance of Arsenic] co-treated with [manganese chloride results in increased abundance of Manganese]] results in increased expression of NKX3-1 mRNA (PMID 39836092)
- [sodium arsenite results in increased abundance of Arsenic] which results in increased expression of NKX3-1 mRNA (PMID 39836092)
- [[sodium arsenite results in increased abundance of Arsenic] co-treated with [manganese chloride results in increased abundance of Manganese]] results in increased expression of NLN mRNA (PMID 39836092)
- [sodium arsenite results in increased abundance of Arsenic] which results in increased expression of NLN mRNA (PMID 39836092)
- [sodium arsenite results in increased abundance of Arsenic] which results in decreased expression of NLRP1 mRNA (PMID 39836092)
- bafilomycin A1 inhibits the reaction [[sodium arsenite results in increased abundance of Arsenic] which results in decreased expression of NLRP3 protein] (PMID 32645460)
- [sodium arsenite results in increased abundance of Arsenic] which results in decreased expression of NLRP3 protein (PMID 32645460)
- [sodium arsenite results in increased abundance of Arsenic] which results in increased expression of NLRP3 mRNA (PMID 38056122)
- [sodium arsenite results in increased abundance of Arsenic] which results in increased expression of NLRP3 protein (PMID 38056122)
- [sodium arsenate results in increased abundance of Arsenic] which results in decreased expression of NLRX1 mRNA (PMID 32525701)
- [[sodium arsenite results in increased abundance of Arsenic] co-treated with [manganese chloride results in increased abundance of Manganese]] results in increased expression of NMD3 mRNA (PMID 39836092)
- [sodium arsenite results in increased abundance of Arsenic] which results in increased expression of NMD3 mRNA (PMID 39836092)
- [sodium arsenite results in increased abundance of Arsenic] which results in increased expression of NME4 mRNA (PMID 39836092)
- [sodium arsenate results in increased abundance of Arsenic] which results in decreased expression of NME5 mRNA (PMID 32525701)
- [sodium arsenite results in increased abundance of Arsenic] which results in increased expression of NMNAT1 mRNA (PMID 39836092)
- [[sodium arsenite results in increased abundance of Arsenic] co-treated with [manganese chloride results in increased abundance of Manganese]] results in decreased expression of NMNAT2 mRNA (PMID 39836092)
- [[sodium arsenite results in increased abundance of Arsenic] co-treated with [manganese chloride results in increased abundance of Manganese]] results in decreased expression of NMT2 mRNA (PMID 39836092)
- [sodium arsenate results in increased abundance of Arsenic] which results in decreased expression of NMU mRNA (PMID 32525701)
- [[sodium arsenite results in increased abundance of Arsenic] co-treated with [manganese chloride results in increased abundance of Manganese]] results in increased expression of NOB1 mRNA (PMID 39836092)
- [sodium arsenite results in increased abundance of Arsenic] which results in increased expression of NOB1 mRNA (PMID 39836092)
- [[sodium arsenite results in increased abundance of Arsenic] co-treated with [manganese chloride results in increased abundance of Manganese]] results in increased expression of NOC3L mRNA (PMID 39836092)
- [sodium arsenite results in increased abundance of Arsenic] which results in increased expression of NOC3L mRNA (PMID 39836092)
- [[sodium arsenite results in increased abundance of Arsenic] co-treated with [manganese chloride results in increased abundance of Manganese]] results in increased expression of NOC4L mRNA (PMID 39836092)
- [sodium arsenite results in increased abundance of Arsenic] which results in increased expression of NOCT mRNA (PMID 39836092)
- [Arsenic results in increased abundance of Cacodylic Acid] which affects the expression of NOD2 mRNA (PMID 28793237)
- [[sodium arsenite results in increased abundance of Arsenic] co-treated with [manganese chloride results in increased abundance of Manganese]] results in increased expression of NOL11 mRNA (PMID 39836092)
- [sodium arsenite results in increased abundance of Arsenic] which results in increased expression of NOL4L mRNA (PMID 39836092)
- [[sodium arsenite results in increased abundance of Arsenic] co-treated with [manganese chloride results in increased abundance of Manganese]] results in increased expression of NOL6 mRNA (PMID 39836092)
- [sodium arsenite results in increased abundance of Arsenic] which results in increased expression of NOL6 mRNA (PMID 39836092)
- [[sodium arsenite results in increased abundance of Arsenic] co-treated with [manganese chloride results in increased abundance of Manganese]] results in increased expression of NOL8 mRNA (PMID 39836092)
- [sodium arsenite results in increased abundance of Arsenic] which results in increased expression of NOL8 mRNA (PMID 39836092)
- [sodium arsenite results in increased abundance of Arsenic] which results in increased expression of NOL9 mRNA (PMID 39836092)
- [[sodium arsenite results in increased abundance of Arsenic] co-treated with [manganese chloride results in increased abundance of Manganese]] results in increased expression of NOLC1 mRNA (PMID 39836092)
- [sodium arsenite results in increased abundance of Arsenic] which results in increased expression of NOLC1 mRNA (PMID 39836092)
- [[sodium arsenite results in increased abundance of Arsenic] co-treated with [manganese chloride results in increased abundance of Manganese]] results in increased expression of NOP16 mRNA (PMID 39836092)
- [sodium arsenite results in increased abundance of Arsenic] which results in increased expression of NOP16 mRNA (PMID 39836092)
- [[sodium arsenite results in increased abundance of Arsenic] co-treated with [manganese chloride results in increased abundance of Manganese]] results in increased expression of NOP2 mRNA (PMID 39836092)
- [sodium arsenite results in increased abundance of Arsenic] which results in increased expression of NOP2 mRNA (PMID 39836092)
- [[sodium arsenite results in increased abundance of Arsenic] co-treated with [manganese chloride results in increased abundance of Manganese]] results in increased expression of NOPCHAP1 mRNA (PMID 39836092)
- [sodium arsenite results in increased abundance of Arsenic] which results in increased expression of NOPCHAP1 mRNA (PMID 39836092)
- NOS3 gene polymorphism affects the susceptibility to Arsenic (PMID 16076760)
- Decitabine inhibits the reaction [Arsenic results in increased expression of NOTCH1 protein] (PMID 39617304)
- trichostatin A inhibits the reaction [Arsenic results in increased expression of NOTCH1 protein] (PMID 39617304)
- NOTCH2 gene SNP affects the susceptibility to Arsenic (PMID 23967108)
- [sodium arsenite results in increased abundance of Arsenic] which results in decreased expression of NPEPPS mRNA (PMID 39836092)
- NPLOC4 protein affects the reaction [Arsenic results in increased degradation of PML protein] (PMID 36880596)
- [sodium arsenite results in increased abundance of Arsenic] which results in decreased expression of NPM1 mRNA (PMID 39836092)
- [[sodium arsenite results in increased abundance of Arsenic] co-treated with [manganese chloride results in increased abundance of Manganese]] results in increased expression of NPR3 mRNA (PMID 39836092)
- [sodium arsenite results in increased abundance of Arsenic] which results in increased expression of NPR3 mRNA (PMID 39836092)
- [Arsenic Trioxide results in increased abundance of Arsenic] which results in increased expression of NQO1 mRNA (PMID 33434570)
- [Arsenic Trioxide results in increased abundance of Arsenic] which results in increased expression of NQO1 protein (PMID 33434570)
- [Palmitic Acid co-treated with Arsenic] results in increased expression of NQO1 mRNA (PMID 33736254)
- [sodium arsenate results in increased abundance of Arsenic] which results in increased expression of NQO1 mRNA (PMID 32525701, 33434570)
- [sodium arsenate results in increased abundance of Arsenic] which results in increased expression of NQO1 protein (PMID 32525701, 33434570)
- [[sodium arsenite results in increased abundance of Arsenic] co-treated with [manganese chloride results in increased abundance of Manganese]] results in increased expression of NQO1 mRNA (PMID 39836092)
- [sodium arsenite results in increased abundance of Arsenic] which results in increased expression of NQO1 mRNA (PMID 33434570, 39836092)
- [sodium arsenite results in increased abundance of Arsenic] which results in increased expression of NQO1 protein (PMID 32188015, 33434570)
- SQSTM1 protein affects the reaction [[sodium arsenate results in increased abundance of Arsenic] which results in increased expression of NQO1 protein] (PMID 32525701)
- [sodium arsenite results in increased abundance of Arsenic] which results in increased expression of NR1D1 mRNA (PMID 39836092)
- [[sodium arsenite results in increased abundance of Arsenic] co-treated with [manganese chloride results in increased abundance of Manganese]] results in increased expression of NR1H2 mRNA (PMID 39836092)
- NR1I2 protein affects the reaction [Arsenic results in increased expression of UGT1A1 mRNA] (PMID 36720308)
- NR1I2 protein affects the reaction [Arsenic results in increased expression of UGT1A1 protein] (PMID 36720308)
- [[sodium arsenite results in increased abundance of Arsenic] co-treated with [manganese chloride results in increased abundance of Manganese]] results in decreased expression of NR2C1 mRNA (PMID 39836092)
- [sodium arsenite results in increased abundance of Arsenic] which results in decreased expression of NR2C1 mRNA (PMID 39836092)
- [[sodium arsenite results in increased abundance of Arsenic] co-treated with [manganese chloride results in increased abundance of Manganese]] results in decreased expression of NR2C2 mRNA (PMID 39836092)
- [[sodium arsenite results in increased abundance of Arsenic] co-treated with [manganese chloride results in increased abundance of Manganese]] results in increased expression of NR2C2AP mRNA (PMID 39836092)
- [sodium arsenite results in increased abundance of Arsenic] which results in decreased expression of NR2F6 mRNA (PMID 39836092)
- NR3C2 gene SNP affects the susceptibility to Arsenic (PMID 29751399)
- [NR3C2 gene SNP affects the susceptibility to Arsenic] which affects the abundance of Arsenicals (PMID 29751399)
- [[sodium arsenite results in increased abundance of Arsenic] co-treated with [manganese chloride results in increased abundance of Manganese]] results in increased expression of NR4A1 mRNA (PMID 39836092)
- [sodium arsenite results in increased abundance of Arsenic] which results in increased expression of NR4A1 mRNA (PMID 39836092)
- [[sodium arsenite results in increased abundance of Arsenic] co-treated with [manganese chloride results in increased abundance of Manganese]] results in increased expression of NRBF2 mRNA (PMID 39836092)
- [sodium arsenate results in increased abundance of Arsenic] which results in increased expression of NRCAM mRNA (PMID 32525701)
- [sodium arsenate results in increased abundance of Arsenic] which results in decreased expression of NREP mRNA (PMID 32525701)
- [sodium arsenite results in increased abundance of Arsenic] which results in decreased expression of NREP mRNA (PMID 39836092)
- [sodium arsenite results in increased abundance of Arsenic] which results in decreased expression of NRF1 mRNA (PMID 39836092)
- [[sodium arsenite results in increased abundance of Arsenic] co-treated with [manganese chloride results in increased abundance of Manganese]] results in decreased expression of NRG1 mRNA (PMID 39836092)
- [sodium arsenite results in increased abundance of Arsenic] which results in decreased expression of NRG1 mRNA (PMID 39836092)
- [[sodium arsenite results in increased abundance of Arsenic] co-treated with [manganese chloride results in increased abundance of Manganese]] results in increased expression of NRIP3 mRNA (PMID 39836092)
- [sodium arsenite results in increased abundance of Arsenic] which results in increased expression of NRIP3 mRNA (PMID 39836092)
- [[sodium arsenite results in increased abundance of Arsenic] co-treated with [manganese chloride results in increased abundance of Manganese]] results in increased expression of NRK mRNA (PMID 39836092)
- [sodium arsenite results in increased abundance of Arsenic] which results in decreased expression of NRM mRNA (PMID 39836092)
- NRN1 mRNA results in increased susceptibility to Arsenic (PMID 17976673)
- [sodium arsenate results in increased abundance of Arsenic] which results in increased expression of NRP1 mRNA (PMID 32525701)
- [[sodium arsenite results in increased abundance of Arsenic] co-treated with [manganese chloride results in increased abundance of Manganese]] results in decreased expression of NRP1 mRNA (PMID 39836092)
- [sodium arsenite results in increased abundance of Arsenic] which results in decreased expression of NRP1 mRNA (PMID 39836092)
- [sodium arsenite results in increased abundance of Arsenic] which results in increased expression of NRSN2 mRNA (PMID 39836092)
- [sodium arsenite results in increased abundance of Arsenic] which results in increased expression of NRSN2-AS1 mRNA (PMID 39836092)
- [[sodium arsenite results in increased abundance of Arsenic] co-treated with [manganese chloride results in increased abundance of Manganese]] results in decreased expression of NRXN3 mRNA (PMID 39836092)
- [sodium arsenite results in increased abundance of Arsenic] which results in decreased expression of NRXN3 mRNA (PMID 39836092)
- [sodium arsenite results in increased abundance of Arsenic] which results in increased expression of NSFL1C mRNA (PMID 39836092)
- [sodium arsenite results in increased abundance of Arsenic] which results in decreased expression of NSL1 mRNA (PMID 39836092)
- [[sodium arsenite results in increased abundance of Arsenic] co-treated with [manganese chloride results in increased abundance of Manganese]] results in increased expression of NSMCE1 mRNA (PMID 39836092)
